# Ubiquitin-conjugating enzyme E2 E3 (gene UBE2E3, UniProt Q969T4, HMDBP00593, locus 2q32.1); also called UbcH9, Ubiquitin carrier protein E3, Ubiquitin-conjugating enzyme E2-23 kDa, Ubiquitin-protein ligase E3

Organism: Homo sapiens
EC: 2.3.2.23
Location: Nucleus; Cytoplasm
General function: Involved in acid-amino acid ligase activity
Specific function: Accepts ubiquitin from the E1 complex and catalyzes its covalent attachment to other proteins. In vitro catalyzes 'Lys-11'- and 'Lys-48'-, as well as 'Lys-63'-linked polyubiquitination. Participates in the regulation of transepithelial sodium transport in renal cells. May be involved in cell growth arrest.
Domains: UQ_con (PF00179)

## Reactions
Adenosine triphosphate + ubiquitin + protein lysine = Adenosine monophosphate + Pyrophosphate + protein N-ubiquityllysine (experimental data)

## Pathways
Protein processing in endoplasmic reticulum (map04141); protein ubiquitination; Ubiquitin mediated proteolysis (map04120)

## Associated metabolites
Sodium; Adenosine monophosphate; Pyrophosphate; Adenosine triphosphate; Phosphate

## Gene Ontology
Biological process: regulation of growth; protein K48-linked ubiquitination; protein K11-linked ubiquitination; protein K63-linked ubiquitination
Cellular component: cytoplasm; nucleus
Function: catalytic activity; ligase activity; ligase activity, forming carbon-nitrogen bonds; acid-amino acid ligase activity; small conjugating protein ligase activity
Molecular function: ATP binding; ubiquitin-protein ligase activity
Process: metabolic process; biological regulation; regulation of biological process; regulation of metabolic process; regulation of macromolecule metabolic process; macromolecule metabolic process; macromolecule modification; protein modification process; post-translational protein modification; regulation of protein metabolic process

## References
PMID 14702039, PMID 15815621, PMID 15489334, PMID 15302935, PMID 19413330, PMID 20061386, PMID 10343118, PMID 15545318